Chorismate biosynthesis in Streptococcus agalactiae serotype V (strain ATCC BAA-611 / 2603 V/R)

Class: Metabolic intermediate biosynthesis

Sub-pathway: chorismate from D-erythrose 4-phosphate and phosphoenolpyruvate
Step 2 of 7: 3-dehydroquinate synthase, gene aroB (SAG1378), UniProt Q8DYU5, EC 4.2.3.4
  7-phospho-2-dehydro-3-deoxy-D-arabino-heptonate = 3-dehydroquinate + phosphate [RHEA:21968]
  Cofactors: NAD(+), Co(2+), Zn(2+)
  Location: Cytoplasm
  Function: Catalyzes the conversion of 3-deoxy-D-arabino-heptulosonate 7-phosphate (DAHP) to dehydroquinate (DHQ).
  Evidence for the pathway: by sequence model
Step 3 of 7: 3-dehydroquinate dehydratase, gene aroD (SAG1379), UniProt Q8DYU4, EC 4.2.1.10
  3-dehydroquinate = 3-dehydroshikimate + H2O [RHEA:21096]
  Evidence for the pathway: by sequence model
Step 6 of 7: 3-phosphoshikimate 1-carboxyvinyltransferase, gene aroA (SAG0630), UniProt Q8E0U0, EC 2.5.1.19
  3-phosphoshikimate + phosphoenolpyruvate => 5-O-(1-carboxyvinyl)-3-phosphoshikimate + phosphate [RHEA:21256]
  Location: Cytoplasm
  Function: Catalyzes the transfer of the enolpyruvyl moiety of phosphoenolpyruvate (PEP) to the 5-hydroxyl of shikimate-3-phosphate (S3P) to produce enolpyruvyl shikimate-3-phosphate and inorganic phosphate.
  Evidence for the pathway: by sequence model
Step 7 of 7: Chorismate synthase, gene aroC (SAG1377), UniProt Q8DYU6, EC 4.2.3.5
  5-O-(1-carboxyvinyl)-3-phosphoshikimate = chorismate + phosphate [RHEA:21020]
  Cofactors: FMNH2
  Evidence for the pathway: by sequence model
